Coenzyme A biosynthesis in Clavibacter michiganensis subsp. michiganensis (strain NCPPB 382)

Class: Cofactor biosynthesis

Sub-pathway: CoA from (R)-pantothenate
Step 1 of 5: Pantothenate kinase, gene coaA (CMM_2577), UniProt A5CU73, EC 2.7.1.33
  (R)-pantothenate + ATP = (R)-4'-phosphopantothenate + ADP + H(+) [RHEA:16373]
  Location: Cytoplasm
  Evidence for the pathway: by sequence model
Step 4 of 5: Phosphopantetheine adenylyltransferase, gene coaD (CMM_1355), UniProt A5CQP6, EC 2.7.7.3
  (R)-4'-phosphopantetheine + ATP + H(+) = 3'-dephospho-CoA + diphosphate [RHEA:19801]
  Cofactors: Mg(2+)
  Location: Cytoplasm
  Evidence for the pathway: by sequence model
